Egfr (MGI:MGI:95294)
GO-CAM causal activity model. Organism: Mus musculus.

Annotated activities:
- Egfr has epidermal growth factor binding [PMID 7678348]
- Egfr has epidermal growth factor receptor activity [PMID 14712229]
- Egfr has kinase activity [PMID 12808090]
- Egfr acts causally upstream of or within eyelid development in camera-type eye [PMID 9030684]
- Egfr acts causally upstream of or within cellular response to growth factor stimulus [PMID 8702723]
- Egfr acts causally upstream of or within embryonic placenta development (results in development of extraembryonic component) [PMID 7618084]
- Egfr acts causally upstream of or within epidermal growth factor receptor signaling pathway [PMID 15695332]
- Egfr acts causally upstream of or within morphogenesis of an epithelial fold [PMID 7618084]
- Egfr acts causally upstream of or within cell morphogenesis [PMID 17686994]
- Egfr acts causally upstream of or within cell surface receptor signaling pathway [GO_REF:0000008]
- Egfr acts causally upstream of or within signal transduction [PMID 11940581]
- Egfr acts causally upstream of or within positive regulation of cell population proliferation [PMID 18656477, PMID 7641815]
- Egfr acts causally upstream of or within regulation of peptidyl-tyrosine phosphorylation [PMID 11940581]
- Egfr acts causally upstream of or within digestive tract morphogenesis [PMID 7618084]
- Egfr acts causally upstream of or within positive regulation of epithelial cell proliferation (occurs in esophagus basal epithelium) [PMID 7618084]
- Egfr acts causally upstream of or within protein autophosphorylation [PMID 15314156]
- Egfr acts causally upstream of or within epidermis development (results in development of epidermis) [PMID 7618084]
- Egfr acts causally upstream of or within cerebral cortex cell migration (occurs in cerebral cortex) [PMID 7618084]
- Egfr acts causally upstream of or within hair follicle development [PMID 9030684]
- Egfr acts causally upstream of or within hair follicle development (results in development of coat hair follicle) [PMID 7618084]
- Egfr acts causally upstream of or within epidermis development (results in development of eyelid) [PMID 7618084]
- Egfr acts causally upstream of or within salivary gland morphogenesis [PMID 10521784]
- Egfr acts causally upstream of or within regulation of cell population proliferation (occurs in intestine) [PMID 11818567]
- Egfr has protein binding; input Lingo1 [PMID 15728722]
- Egfr has protein binding; input Src [PMID 11274221]
- Egfr has protein binding; input Lingo1; occurs in midbrain [PMID 17726113]
- Egfr has protein binding; input Caml [PMID 12919676]
- Egfr has transmembrane signaling receptor activity [GO_REF:0000008]
Other statements:
- Egfr (located in basolateral plasma membrane (part of renal tubule)) [PMID 7723235]
- Egfr (located in cell surface) [PMID 23918928]
- Egfr (located in endocytic vesicle) [PMID 10534613]
- Egfr (located in intracellular anatomical structure) [PMID 10534613]
- Egfr (located in plasma membrane) [PMID 7641815]
- Egfr (part of signaling receptor complex) [PMID 23382219]